Pathway figure: Deranged Myocardial Fatty Acid Metabolism in Heart Failure
Paper: Deranged Myocardial Fatty Acid Metabolism in Heart Failure. Tsunehisa Yamamoto, et al. Int J Mol Sci. 2022 Jan;23(2):996. PMC8779056, F1
Candidate Homo sapiens genes, from OCR of the figure and alias matching: SLC2A1, CD36, FAT1, ATP8A2, PDP1, DLAT, DLD, PDHA1, PDHA2, PDHB, PDHX, ACSL1, CPT1A, CPT2, CHPT1, TMED7, LINC01194, PPARA

Caption: Energy metabolism in the normal heart and failing heart. In the normal heart, glucose is transported into the cardiomyocyte by GLUT1 or GLUT4. Further, glucose undergoes glycolysis to produce pyruvate, which is transported to the mitochondria by MPC. Transported pyruvate is converted to acetyl CoA by PDH. Fatty acids are transported to the cardiomyocyte by CD36 and FAT. Fatty acids are converted to fatty acid acyl-CoA by ACSL1. The acyl-CoA is transferred to carnitine by CPT1 and transported into mitochondria to undergo fatty acid oxidation producing acetyl-CoA. The acyl-CoA is also used for producing TAG. Dynamic turnover of TAG release fatty acids as a ligand for PPARα. In the failing heart, alterations in glycolysis, glucose oxidation, fatty acid oxidation, TAG dynamics, TCA cycle, and electron transport chain are observed. Uncoupling of glycolysis and glucose oxidation produce by-products for anabolic reaction (i.e., pentose phosphate pathway, aspartate). A black arrow facing upwards indicates an increase and downwards indicates a decrease. ACSL1, Acyl-CoA synthetase long-chain family member 1; ATP, adenosine triphosphate; CPT1, carnitine palmitoyltransferase I; FAT, fatty acid transporter; GLUT, glucose transporter; MPC, mitochondrial pyruvate carrier; PDH, pyruvate dehydrogenase; PPARα: peroxisome proliferator-activated receptor alpha; TCA cycle, tricarboxylic acid cycle; and TAG, triacylglyceride.
